Med1 (mediator complex subunit 1)
Mus musculus, PhosphoSitePlus regulatory sites

Protein type: Nuclear receptor co-regulator; Transcription, coactivator/corepressor
UniProt: Q925J9

Modified sites with a known effect (2):
- T1032 phosphorylation: SSSNRPFtPPTSTGG | process: transcription, induced | PMID 18339625
- T1459 phosphorylation: HSKSPAYtPQNVDSE | process: transcription, induced | PMID 18339625
